kaempferol 3-O-(6"-O-feruloyl)-glucoside (cpd35908) in ModelSEED biochemistry

formula C31H27O14, charge -1, mass 624.554; SMILES COc1cc(/C=C/C(=O)OC[C@H]2O[C@@H](Oc3c(-c4ccc(O)cc4)oc4cc([O-])cc(O)c4c3=O)[C@H](O)[C@@H](O)[C@@H]2O)ccc1O; InChIKey RKHQLCNACMCZQU-GWPISODLSA-M

MetaCyc CPD-14977

Consumed in:
- CoA + kaempferol 3-O-(6"-O-feruloyl)-glucoside => Feruloyl-CoA + Kaempferol 3-O-glucoside (rxn41592)
- 4-Coumaroyl-CoA + kaempferol 3-O-(6"-O-feruloyl)-glucoside <=> CoA + kaempferol 3-O-(3"-O-p-coumaroyl, 6"-O-feruloyl)-glucoside (rxn45342)